Isopentenyl diphosphate biosynthesis via DXP pathway in Nitrosococcus oceani (strain ATCC 19707 / BCRC 17464 / JCM 30415 / NCIMB 11848 / C-107)

Class: Isoprenoid biosynthesis

Sub-pathway: isopentenyl diphosphate from 1-deoxy-D-xylulose 5-phosphate
Step 1 of 6: 1-deoxy-D-xylulose 5-phosphate reductoisomerase, gene dxr (Noc_0814), UniProt Q3JCW9, EC 1.1.1.267
  1-deoxy-D-xylulose 5-phosphate + NADPH + H(+) => 2-C-methyl-D-erythritol 4-phosphate + NADP(+) [RHEA:13717]
  Cofactors: Mg(2+), Mn(2+)
  Evidence for the pathway: by sequence model
Step 2 of 6: 2-C-methyl-D-erythritol 4-phosphate cytidylyltransferase, gene ispD (Noc_0854), UniProt Q3JCS9, EC 2.7.7.60
  2-C-methyl-D-erythritol 4-phosphate + CTP + H(+) = 4-CDP-2-C-methyl-D-erythritol + diphosphate [RHEA:13429]
  Function: Catalyzes the formation of 4-diphosphocytidyl-2-C-methyl-D-erythritol from CTP and 2-C-methyl-D-erythritol 4-phosphate (MEP).
  Evidence for the pathway: by sequence model
Step 3 of 6: 4-diphosphocytidyl-2-C-methyl-D-erythritol kinase, gene ispE (Noc_0513), UniProt Q3JDR0, EC 2.7.1.148
  4-CDP-2-C-methyl-D-erythritol + ATP = 4-CDP-2-C-methyl-D-erythritol 2-phosphate + ADP + H(+) [RHEA:18437]
  Function: Catalyzes the phosphorylation of the position 2 hydroxy group of 4-diphosphocytidyl-2C-methyl-D-erythritol.
  Evidence for the pathway: by sequence model
Step 4 of 6: 2-C-methyl-D-erythritol 2,4-cyclodiphosphate synthase, gene ispF (Noc_0855), UniProt Q3JCS8, EC 4.6.1.12
  4-CDP-2-C-methyl-D-erythritol 2-phosphate = 2-C-methyl-D-erythritol 2,4-cyclic diphosphate + CMP [RHEA:23864]
  Cofactors: a divalent metal cation
  Function: Involved in the biosynthesis of isopentenyl diphosphate (IPP) and dimethylallyl diphosphate (DMAPP), two major building blocks of isoprenoid compounds. Catalyzes the conversion of 4-diphosphocytidyl-2-C-methyl-D-erythritol 2-phosphate (CDP-ME2P) to 2-C-methyl-D-erythritol 2,4-cyclodiphosphate (ME-CPP) with a corresponding release of cytidine 5-monophosphate (CMP).
  Evidence for the pathway: by sequence model
